ATP + L-Cysteine <=> Diphosphate + (L-Cysteinyl)adenylate
KEGG reaction R12765

Equation
ATP + L-Cysteine <=> Diphosphate + (L-Cysteinyl)adenylate

Compounds
  ATP (C00002, C10H16N5O13P3)
  Diphosphate (C00013, H4P2O7)
  L-Cysteine (C00097, C3H7NO2S)
  (L-Cysteinyl)adenylate (C22385, C13H19N6O8PS)

Enzymes
  L-cysteine---[L-cysteinyl-carrier protein] ligase (EC 6.2.1.69)

Comment
  the first step of two-step reaction (see R12767, R12765+R12766)

Cross-references
  RHEA: 61675
